Organism: Homo sapiens
Source: DIANA-TarBase

Experimentally supported targets (27):
- ATG3 (autophagy related 3)
- DDI2 (DDI proteasomal shuttling factor 2)
- DNAJB14 (DnaJ heat shock protein family (Hsp40) member B14)
- DOLK (dolichol kinase)
- HIPK1 (homeodomain interacting protein kinase 1)
- IGF1 (insulin like growth factor 1)
- IKZF2 (IKAROS family zinc finger 2)
- JUNB (JunB proto-oncogene, AP-1 transcription factor subunit)
- KYNU (kynureninase)
- LNPEP (leucyl and cystinyl aminopeptidase)
- LRRC59 (leucine rich repeat containing 59)
- MAPK6 (mitogen-activated protein kinase 6)
- MED8 (mediator complex subunit 8)
- MGRN1 (mahogunin ring finger 1)
- PCGF3 (polycomb group ring finger 3)
- POMP (proteasome maturation protein)
- PPP1R3B (protein phosphatase 1 regulatory subunit 3B)
- PURA (purine rich element binding protein A)
- SGMS1 (sphingomyelin synthase 1)
- SLC12A2 (solute carrier family 12 member 2)
- SLC7A1 (solute carrier family 7 member 1)
- TET2 (tet methylcytosine dioxygenase 2)
- TP53INP1 (tumor protein p53 inducible nuclear protein 1)
- YES1 (YES proto-oncogene 1, Src family tyrosine kinase)
- ZBTB20 (zinc finger and BTB domain containing 20)
- ZNF267 (zinc finger protein 267)
- ZNF493 (zinc finger protein 493)

microRNA: hsa-miR-3177-5p
